Compound: Ursodiol
KEGG compound C07880
Also called: Ursodeoxycholic acid; Ursodeoxycholate; 3alpha,7beta-Dihydroxy-5beta-cholan-24-oic acid

Properties:
Formula: C24H40O4
Exact mass: 392.2927
Mol weight: 392.57

Pathways:
Secondary bile acid biosynthesis (map00121)

Classification:
Compounds with biological roles > Steroids > 24-Carbon atoms > Cholane derivatives
Lipids > ST  Sterol lipids > ST04 Bile acids and derivatives > ST0401 C24 bile acids, alcohols, and derivatives

Comment:
Same as: D00734

Cross-references:
CAS: 128-13-2
PubChem: 10082
ChEBI: 9907
LIPIDMAPS: LMST04010033
KNApSAcK: C00032464
J-GLOBAL: J2.520H
